# 3-Oxo-Delta1-steroid
KEGG compound C02941

Properties
Formula: C19H28O
Exact mass: 272.2140
Mol weight: 272.42

Reactions
3-Oxosteroid + Acceptor <=> 3-Oxo-Delta1-steroid + Reduced acceptor (R03748, EC 1.3.99.4)
3-Oxo-Delta1-steroid + Acceptor + H2O <=> Steroid 1,3-dione + Reduced acceptor (R12678, EC 1.17.99.11)
3-Oxo-Delta1-steroid + H2O <=> 1-Hydroxy-3-oxo-steroid (R12679, EC 1.17.99.11)

Comment
Generic compound in reaction hierarchy

Cross-references
PubChem: 5860
ChEBI: 20156
NIKKAJI: J2.743.853I
